Slc25a33 (MGI:MGI:1917806)
GO-CAM causal activity model. Organism: Mus musculus.

Other statements:
- Slc25a33 (located in mitochondrion) [PMID 18614015]